A compound

Properties
- Formula: C11H16O10R2

Reactions
- UDP-glucose + this compound <=> UDP + alpha-Kojibiosyldiacylglycerol (R05164, EC 2.4.1.208)
- UDP-glucose + 1,2-Diacyl-sn-glycerol <=> UDP + this compound (R10850, EC 2.4.1.337)
- UDP-alpha-D-galactose + this compound <=> UDP + Galactosylglucosyldiacylglycerol (R10865, EC 2.4.1.-)

Pathways
- Glycerolipid metabolism (map00561)
- Metabolic pathways (map01100)

Classification
- Lipids > GL  Glycerolipids > GL05 Glycosyldiradylglycerols > GL0501 Glycosyldiacylglycerols

This compound is 1,2-Diacyl-3-alpha-D-glucosyl-sn-glycerol.
KEGG compound C06364
Also called: 1,2-Diacyl-3-O-(alpha-D-glucopyranosyl)-sn-glycerol

Comment
- Generic compound in reaction hierarchy
- Same as: G13187

Cross-references
- PubChem: 8600
